MNXR155877: C50aPHA demand

Reaction: C50 Medium chain length aliphatic Polyhydroxyalkanoate (MNXM1092047) [side 1] = C50 Medium chain length aliphatic Polyhydroxyalkanoate (MNXM1092047) [side 2]
Mass and charge balanced. Transport between compartments.
Compounds:
- C50 Medium chain length aliphatic Polyhydroxyalkanoate (MNXM1092047; biggM:C50aPHA)

The same reaction in each source database:
- BiGG DM_C50aPHA_c (C50aPHA demand): C50 Medium chain length aliphatic Polyhydroxyalkanoate [model boundary] = C50 Medium chain length aliphatic Polyhydroxyalkanoate [cytosol]
